Polymorphisms of CYP51A1 from Cholesterol Synthesis: Associations with Birth Weight and Maternal Lipid Levels and Impact on CYP51 Protein Structure
Polymorphisms of CYP51A1 from Cholesterol Synthesis: Associations with Birth Weight and Maternal Lipid Levels and Impact on CYP51 Protein Structure. Monika Lewińska, et al. PLoS One. 2013;8(12):e82554. PMC3866192, F1

. Cholesterol biosynthesis pathway with genes associated with preterm delivery and low birth weight according to Steffen at all and with input from our study.

Text mining of the figure suggests these Homo sapiens genes: ACAT2, HMGCS1, HMGCR, DHCR24, CYP51A1, LBR, HSD17B7, EBP, SC5D, DHCR7
Text mining of the figure suggests these Mus musculus genes: ptd, Acat2, Hmgcs1, Hmgcr, oh, Dhcr24, Lbr, Hsd17b7, Ebp, Sc5d, Dhcr7
